A compound

[Properties]
Formula: (C8H14O2)n

[Reactions]
this compound + H2O <=> this compound + Poly[(R)-3-hydroxyoctanoate]x (R05796, EC 3.1.1.76)

Name of this compound: Poly[(R)-3-hydroxyoctanoate]n
KEGG compound C11549
Also called: Poly[(R)-3-hydroxyoctanoate]n-x

[Cross-references]
PubChem: 13716
ChEBI: 16915
